pathway: Nicotinate and nicotinamide metabolism

ModelSEED model template for core metabolism, version 6. Each reaction is followed by the functional roles that bring it into a model.

ATP + NAD <=> NADP + ADP + H+ (rxn00077; conditional)
  requires: NAD kinase (EC 2.7.1.23) OR NAD kinase (EC 2.7.1.23) homolog
NAD + NADPH => NADH + NADP (rxn00083; conditional)
  requires: Soluble pyridine nucleotide transhydrogenase (EC 1.6.1.1) OR (NAD(P) transhydrogenase alpha subunit (EC 1.6.1.2) AND NAD(P) transhydrogenase subunit beta (EC 1.6.1.2) AND NAD(P) transhydrogenase C-domain of subunit alpha (EC 1.6.1.2) AND NAD(P) transhydrogenase N-domain of subunit alpha (EC 1.6.1.2))